Protein: TGS1 (trimethylguanosine synthase 1)
Species: Homo sapiens
Database: PhosphoSitePlus regulatory sites
Protein type: EC 2.1.1.-; METHYLTRANSFERASE; Methyltransferase; Nuclear receptor co-regulator; RNA processing
UniProt: Q96RS0

Modified sites with a known effect (2):
- S298 phosphorylation: DLVSFPSsPIMVDND | process: transcription, induced | note: PEPCK promoter binding and transcription, augment hepatic glucose output, and enhance gluconeogenic genes | PMID 24358311
- S656 phosphorylation: AQRYRLFsRFDDGIK | function: molecular association, regulation; phosphorylation | process: transcription, altered; signaling pathway regulation | protein binding: p300 (induced) | note: induces PKA-PIMT-Ep300 signaling, regulates AKT phosphorylation | PMID 36866247
